An integrative analysis of the InR/PI3K/Akt network identifies the dynamic response to Insulin signaling
An integrative analysis of the InR/PI3K/Akt network identifies the dynamic response to Insulin signaling. Arunachalam Vinayagam, et al. Cell Rep. ;16(11):3062-3074. PMC5033061, F6

(A) Flow chart showing the insulin network annotation framework. (B) Scatter plot showing the distinct dynamic protein complexes that associate or dissociate with the pathway in response to insulin stimulus. Enriched complexes were identified using the COMPLEAT tool () and the dynamics is computed based on the InsulinNet-PPI (unfiltered network) (see Experimental Procedures). (C) Selected examples of dynamically associating/dissociating protein complexes. (D) Protein complex view of the insulin network reconstructed using COMPLEAT and SignPredictor tools. The blue and red edges correspond to activation and inhibition relationships with the pathway, respectively. Green represents stable associations at all three time points.

Automatic matches of the figure's words to Homo sapiens gene names (unchecked): ENG, CTNNB1, TCP1, RFC4, RFC5, RFC3, RFC2, 100187907, DGCR8, NCOR1, ACE, ELF3, DROSHA, TLE1, AMOT
Automatic matches of the figure's words to Mus musculus gene names (unchecked): baf, Dpa, Eng, oe, Ctnnb1, crsp, Tcp1, Rfc4, Rfc5, Rfc3, Rfc2, Dgcr8, Ncor1, Ace, Elf3, Drosha, Tle1, Amot
